MT1X
Organism: Homo sapiens
Identifier: P80297
Protein name: Metallothionein-1X

Regulation collected from pathway and interaction resources:
- Transcription factors without a cited paper, each regulates transcription of MT1X: E2F1 [PAZAR, RegNetwork, TRED, DoRothEA confidence A]

Intercellular roles and location: intracellular